Reaction class: C1b-C2x:O2b+*-*+C1y:C2b-C2x; C2b-C1y:*-C2x:C1b+C2c-C1x+C1d; C2c-C1d:*-O1a:C1a+C1a+C2b-C1a+C1a+C1y; C2c-C1y:*-*:C1a+C1b+C2b-C1a+C1x+C2x
KEGG reaction class RC01832 (atom-type changes at the reaction centre, the different atoms and the matched atoms)

[Substrate-product pairs]
  trans,trans-Farnesyl diphosphate / (1E,4S,5E,7R)-Germacra-1(10),5-dien-11-ol

[Reactions]
  trans,trans-Farnesyl diphosphate + H2O <=> (1E,4S,5E,7R)-Germacra-1(10),5-dien-11-ol + Diphosphate (R07647)

[Pathways]
  Sesquiterpenoid and triterpenoid biosynthesis (rn00909)
  Metabolic pathways (rn01100)
  Biosynthesis of secondary metabolites (rn01110)

[Orthologs]
  germacradienol/geosmin synthase [EC:4.2.3.22 4.2.3.75 4.1.99.16] (K10187)
